# ketanserin
Type: chemical
Organism: Homo sapiens
Identifier: CHEBI:6123

Targets:
ketanserin (chemical) down-regulates the activity of HTR2B by chemical inhibition. PMID 9459568
ketanserin (chemical) down-regulates the activity of SLC18A1 by chemical inhibition. PMID 8643547
ketanserin (chemical) down-regulates the activity of SLC18A2 by chemical inhibition. PMID 8643547